Automatic matches of the figure's words to Homo sapiens gene names (unchecked): PC, MTHFR, HLA-DRB1, BHMT, PEMT

Caption: Simplified diagram of one-carbon metabolism (1-CM) including the methionine cycle, the roles of one-carbon nutrients, and links to lipid metabolism. Methionine (Met) can be synthesized from homocysteine (Hcy) in a reaction catalyzed by betaine-homocysteine methyltransferase (BHMT) using the choline metabolite betaine as the methyl donor. Alternatively, the remethylation of homocysteine to methionine can proceed via the folate and vitamin B-12 dependent methionine synthase (MS) reaction. Choline, betaine, folate, and vitamin B-12 have critical roles in lipid metabolism because they contribute to the production of phosphatidylcholine (PC) via the phosphatidylethanolamine-N-methyltransferase (PEMT) pathway, which is necessary for the formation of very-low-density-lipoproteins (VLDL) and the removal of triglycerides (TGs) from the liver. DMG, dimethylglycine; LDL, low density lipoprotein; MTHFR, 5,10-methylenetetrahydrofolate reductase; PE, phosphatidylethanolamine; SAM, S-adenosylmethionine; SAH, S-adenosylhomocysteine; SHMT, serine hydroxymethyltransferase; THF, tetrahydrofolate.
Paper: Maternal obesity disrupts the methionine cycle in baboon pregnancy. Peter W Nathanielsz, et al. Physiol Rep. 2015 Nov;3(11):e12564. PMC4673623, F1
Pathway figure: Simplified diagram of one-carbon metabolism (1-CM) including the methionine cycle, the roles of one-carbon nutrients, and links to lipid metabolism
